PRM7 (SGD:S000002197)
GO-CAM causal activity model. Organism: Saccharomyces cerevisiae S288C.

Annotated activities:
- PRM7 has no recorded biological process [GO_REF:0000015]
- PRM7 has no recorded molecular function [GO_REF:0000015]
Other statements:
- PRM7 (located in membrane) [PMID 11062271]